Pathway figure: Simplified PI3K Signaling Cascade and Known Clinical Disorders Caused by Genetic Pathway Activation
Paper: Cancer-Associated PIK3CA Mutations in Overgrowth Disorders. Ralitsa R. Madsen, et al. Trends Mol Med. 2018 Oct;24(10):856-870. PMC6185869, F1
Automatic matches of the figure's words to Homo sapiens gene names (unchecked): PTEN, PDK1, AKT1, AKT2, AKT3, BAD

Caption: Simplified PI3K Signaling Cascade and Known Clinical Disorders Caused by Genetic Pathway Activation. Color coding corresponds to the genetic disorders listed. The numbers of reported cases in the table are approximate. Cancer (C) is used to indicate a known increase in malignancy risk for each disorder. Although cancer itself features complex genetic mosaicism, in this figure ‘mosaic’ (M) is restricted to non-cancer mosaicism. AKT, protein kinase B; FOXO, Forkhead Box O; GSK3, glycogen synthase kinase-3; mTORC, mechanistic target of rapamycin complex; PI3K, phosphoinositide 3-kinase; PI(3,4,5)P3, phosphatidylinositol-3,4,5-trisphosphate; PI(4,5)P2, phosphatidylinositol-4,5-bisphosphate; PTEN, phosphatase and tensin homolog.
